EC 1.14.14.73: albendazole monooxygenase (sulfoxide-forming) (BRENDA)
Reaction: albendazole + [reduced NADPH-hemoprotein reductase] + O2 = albendazole S-oxide + [oxidized NADPH-hemoprotein reductase] + H2O
Class: Oxidoreductases > Acting on paired donors, with incorporation or reduction of molecular oxygen > With reduced flavin or flavoprotein as one donor, and incorporation of one atom of oxygen into the other donor
Synonyms: albendazole hydroxylase, albendazole sulfoxidase, BVMORj24, CYP1A2, CYP2J2, CYP3A4, cytochrome P450 2J2, MT1

Protein in Homo sapiens: CYP2J2 (P51589) [Wu 2013, Lee 2010]; CYP3A4 (P08684) [Rawden 2000]
Natural substrates and products in Homo sapiens: albendazole + [reduced NADPH-hemoprotein reductase] + O2 -> albendazole S-oxide + [oxidized NADPH-hemoprotein reductase] + H2O [Wu 2013]; fenbendazole + [reduced NADPH-hemoprotein reductase] + O2 -> fenbendazole S-oxide + [oxidized NADPH-hemoprotein reductase] + H2O [Wu 2013]
Substrates and products in Homo sapiens: albendazole + [reduced NADPH-hemoprotein reductase] + O2 -> albendazole S-oxide + [oxidized NADPH-hemoprotein reductase] + H2O [Rawden 2000, Lee 2010]; amiodarone + [reduced NADPH-hemoprotein reductase] + O2 -> ? + [oxidized NADPH-hemoprotein reductase] + H2O [Lee 2010]; astemizole + [reduced NADPH-hemoprotein reductase] + O2 -> ? + [oxidized NADPH-hemoprotein reductase] + H2O [Lee 2010]; cyclosporin + [reduced NADPH-hemoprotein reductase] + O2 -> ? + [oxidized NADPH-hemoprotein reductase] + H2O [Lee 2010]; danazol + [reduced NADPH-hemoprotein reductase] + O2 -> ? + [oxidized NADPH-hemoprotein reductase] + H2O [Lee 2010]; mesoridazine + [reduced NADPH-hemoprotein reductase] + O2 -> ? + [oxidized NADPH-hemoprotein reductase] + H2O [Lee 2010]; enzyme is able to modify antihistamine drugs such as albendazole, amiodarone, astemizole, thioridazine, mesoridazine, and danazol. The substrates vary in size and overall topology from relatively rigid structures (amiodarone) to larger complex structures (cyclosporine). CYP2J2 metabolism is more restrictive than that of YP3A4 and limited, in general, to a single site for large compounds [Lee 2010]; thioridazine + [reduced NADPH-hemoprotein reductase] + O2 -> ? + [oxidized NADPH-hemoprotein reductase] + H2O [Lee 2010]
Cofactors in Homo sapiens: cytochrome P450 [Rawden 2000]
Inhibitors (-) in Homo sapiens: ketoconazole (0.5-1 microM, 32% inhibition) [Rawden 2000]; ritonavir (0.5-1 microM, 34% inhibition) [Rawden 2000]
Function in Homo sapiens: physiological function (flavin monoxygenases and cytochrome P450 reductase contribute about 30% and 70%, respectively, to albendazole S-oxide production in vitro. CYP3A4 is the mainly contributing cytochrome component) [Rawden 2000]
Localisation in Homo sapiens: microsome [Wu 2013, Rawden 2000]
Source tissue in Homo sapiens: liver [Wu 2013, Rawden 2000]; commercial preparation [Lee 2010]
Crystal structure in Homo sapiens: homology modeling of structure [Lee 2010]
Application in Homo sapiens: medicine (enzyme is able to modify antihistamine drugs such as albendazole, amiodarone, astemizole, thioridazine, mesoridazine, and danazol with in vitro intrinsic clearance values ranging from 0.06 to 3.98 microl/min/pmol CYP2J2. Whereas isoform CYP3A4 commonly metabolizes compounds at multiple sites, CYP2J2 metabolism is more restrictive and limited, in general, to a single site for large compounds) [Lee 2010]
Names used in Homo sapiens: CYP2J2 [Wu 2013]; CYP3A4 [Rawden 2000]; cytochrome P450 2J2 [Lee 2010]

Protein in Rattus norvegicus: studied in [Moroni 1995, Souhaili-El Amri 1988]
Substrates and products in Rattus norvegicus: albendazole + [reduced NADPH-hemoprotein reductase] + O2 -> albendazole S-oxide + [oxidized NADPH-hemoprotein reductase] + H2O [Moroni 1995]
Cofactors in Rattus norvegicus: cytochrome P450 [Moroni 1995]
Inhibitors (-) in Rattus norvegicus: clotrimazole [Moroni 1995]
Function in Rattus norvegicus: physiological function (two main enzymatic systems, cytochrome P450s and flavin-containing monooxygenase, are responsible for the sulfoxidation of albendazole. P450 inhibitors inhibit the production of (-)-albendazole S-oxide more than the production of (+)-albendazole S-oxide) [Moroni 1995]; physiological function in liver perfusion fluid of albendazole-treated animals, the concentration of albendazole-sulfoxide remains unchanged, as compared to control animals, whereas albendazole-sulfone is increased in treated animals [Souhaili-El Amri 1988]
Expression in Rattus norvegicus: cytochrome P-450c is induced potently in vivo by albendazole (up-regulated) [Souhaili-El Amri 1988]
Localisation in Rattus norvegicus: microsome [Moroni 1995]
Source tissue in Rattus norvegicus: liver [Moroni 1995, Souhaili-El Amri 1988]; bile in bile of albendazole-treated animals, only albendazole S-oxide, but not the sulfone, is present [Souhaili-El Amri 1988]

Protein in Sus scrofa: studied in [Souhaili El Amri 1987]
Substrates and products in Sus scrofa: albendazole + [reduced NADPH-hemoprotein reductase] + O2 -> albendazole S-oxide + [oxidized NADPH-hemoprotein reductase] + H2O [Souhaili El Amri 1987]
Function in Sus scrofa: metabolism (metabolism of albendazole to albendazole-sulfoxide by pig liver microsomes is dependent on both microsomal cytochrome P-450 and FAD-containing mono-oxygenase enzymes. the relative contributions of the two systems depend on the concentration of albendazole) [Souhaili El Amri 1987]
Localisation in Sus scrofa: microsome [Souhaili El Amri 1987]
Source tissue in Sus scrofa: liver [Souhaili El Amri 1987]

Protein in Rhodococcus jostii: studied in [Gul 2016]
Substrates and products in Rhodococcus jostii: albendazole + [reduced NADPH-hemoprotein reductase] + O2 -> albendazole S-oxide + [oxidized NADPH-hemoprotein reductase] + H2O [Gul 2016]
Cloning in Rhodococcus jostii: expression in Escherichia coli [Gul 2016]
Names used in Rhodococcus jostii: BVMORj24 [Gul 2016]

Protein in Thermothelomyces thermophilus: studied in [Gul 2016]
Substrates and products in Thermothelomyces thermophilus: albendazole + [reduced NADPH-hemoprotein reductase] + O2 -> albendazole S-oxide + [oxidized NADPH-hemoprotein reductase] + H2O [Gul 2016]
Cloning in Thermothelomyces thermophilus: expression in Escherichia coli [Gul 2016]
Names used in Thermothelomyces thermophilus: MT1 [Gul 2016]

References:
[Wu 2013] Wu, Z.; Lee, D.; Joo, J.; Shin, J.; Kang, W.; Oh, S.; Lee, D.; Lee, S.; Yea, S.; Lee, H.; Lee, T.; Liu, K. CYP2J2 and CYP2C19 are the major enzymes responsible for metabolism of albendazole and fenbendazole in human liver microsomes and recombinant P450 assay systems (2013), Antimicrob. Agents Chemother., 57, 5448-5456 .
[Rawden 2000] Rawden, H.; Kokwaro, G.; Ward, S.; Edwards, G. Relative contribution of cytochromes P-450 and flavin-containing monoxygenases to the metabolism of albendazole by human liver microsomes (2000), Br. J. Clin. Pharmacol., 49, 313-322 .
[Moroni 1995] Moroni, P.; Buronfosse, T.; Longin-Sauvageon, C.; Delatour, P.; Benoit, E. Chiral sulfoxidation of albendazole by the flavin adenine dinucleotide-containing and cytochrome P450-dependent monooxygenases from rat liver microsomes (1995), Drug Metab. Dispos., 23, 160-165 .
[Lee 2010] Lee, C.; Neul, D.; Clouser-Roche, A.; Dalvie, D.; Wester, M.; Jiang, Y.; Jones III, J.; Freiwald, S.; Zientek, M.; Totah, R. Identification of novel substrates for human cytochrome P450 2J2 (2010), Drug Metab. Dispos., 38, 347-356 .
[Gul 2016] Gul, T.; Krzek, M.; Permentier, H.; Fraaije, M.; Bischoff, R. Microbial flavoprotein monooxygenases as mimics of mammalian flavin-containing monooxygenases for the enantioselective preparation of drug metabolites (2016), Drug Metab. Dispos., 44, 1270-1276 .
[Souhaili-El Amri 1988] Souhaili-El Amri, H.; Mothe, O.; Totis, M.; Masson, C.; Batt, A.M.; Delatour, P.; Siest, G. Albendazole sulfonation by rat liver cytochrome P-450c (1988), J. Pharmacol. Exp. Ther., 246, 758-764 .
[Souhaili El Amri 1987] Souhaili El Amri, H.; Fargetton, X.; Delatour, P.; Batt, A. Sulphoxidation of albendazole by the FAD-containing and cytochrome p-450 dependent mono-oxygenases from pig liver microsomes (1987), Xenobiotica, 17, 1159-1174 .